MNXR164066: reaction in the MetaNetX namespace

Reaction: H(+) (MNXM1) + a flavone-8C-glucoside (MNXM743771) + H2O (WATER) = a 3'-(beta-D-glucopyranosyl)-2'-hydroxy-beta-oxodihydrochalcone (MNXM743751)
Mass and charge balanced.
Compounds:
- H(+) (MNXM1; mnx:PROTON), H, charge 1, SMILES [H+]
- a flavone-8C-glucoside (MNXM743771; metacycM:8-C-glucosyl-flavone), C21H13O9*6, charge -1, SMILES [*]C1=C([*])C([*])=C(C2=C([*])C(=O)C3=C(O2)C([C@@H]2O[C@H](CO)[C@@H](O)[C@H](O)[C@H]2O)=C([O-])C=C3O)C([*])=C1[*]
- H2O (WATER; mnx:WATER), H2O, charge 0, SMILES [H]O[H]
- a 3'-(beta-D-glucopyranosyl)-2'-hydroxy-beta-oxodihydrochalcone (MNXM743751; metacycM:3-C-gluc-tautomer-2-hydroxyflavanones), C21H16O10*6, charge 0, SMILES [*]C1=C([*])C([*])=C(C(=O)C([*])C(=O)C2=C(O)C([C@@H]3O[C@H](CO)[C@@H](O)[C@H](O)[C@H]3O)=C(O)C=C2O)C([*])=C1[*]
EC numbers: 4.2.1.M14

The same reaction in each source database:
- MetaCyc RXN-18755: a 3'-(beta-D-glucopyranosyl)-2'-hydroxy-beta-oxodihydrochalcone => a flavone-8C-glucoside + H2O + H+
